yybP-ykoY regulon
Streptococcus pyogenes M1 GAS, RegPrecise 3

Regulator family: RF00080
Regulog: yybP-ykoY - Streptococcaceae
Regulator type: RNA regulatory element
Size: 1 genes in 1 operons
Method: comparative genomics reconstruction; positions are relative to the first gene's start codon

Regulated operons:
- atcL. Element: TTATTATATCAAGGG... at -159 (score 70.5). Genes: atcL (SPy0623): Calcium-transporting ATPase (EC 3.6.3.8).
